# AgrA regulon

Organism: Staphylococcus capitis SK14
Source: RegPrecise 3
Regulator type: Transcription factor
Regulation mode: activator
Size: 4 genes in 1 operons
Method: comparative genomics reconstruction; positions are relative to the first gene's start codon

Regulated operons:
Operon agrB-agrD-agrC-agrA
  Site: ACACTTAGG-(12)-ACAGTTAGG at -92 (score 8.7)
  agrB (STACA0001_2130): quorum sensig autoregualated system, secretory protein for the AgrD export and processing
  agrD (STACA0001_2129): quorum sensig autoregualated system, signaling peptide
  agrC (STACA0001_2128): quorum sensig autoregualated system, two-component system sensor kinase
  agrA (STACA0001_2127): quorum sensig autoregualated system, response regulator

Biological process: Virulence; Quorum sensing
Regulator family: LytTR
Regulator locus tag: STACA0001_2127
Regulog: AgrA - Staphylococcaceae
